Regulon: MetR regulon
Species: Ralstonia metallidurans CH34
Database: RegPrecise 3
Biological process: Methionine biosynthesis
Effector: Homocysteine
Regulator family: LysR
Regulator locus tag: Rmet_4563
Regulog: MetR - Ralstonia
Regulator type: Transcription factor
Size: 2 genes in 2 operons
Method: comparative genomics reconstruction; positions are relative to the first gene's start codon

Regulated operons:
- metE. Site: TATGAATTTCATTCACT at -102 (score 5.4). Genes: metE (Rmet_4564): 5-methyltetrahydropteroyltriglutamate--homocysteine methyltransferase (EC 2.1.1.14).
- metR. Site: AGTGAATGAAATTCATA at -36 (score 5.4). Genes: metR (Rmet_4563): Homocysteine-responsive transcriptional regulator of methionine metabolism, LysR family.
